rdh8b, retinol dehydrogenase 8b (Danio rerio)

Lipid-related gene in the LIPID MAPS Proteome Database (LMP011682). Gene ID 393761. UniProt Q7T2I9.

Synonyms: rdh8l; zfprRDH1; zgc:73320
Similarity: Belongs to the short-chain dehydrogenases/reductases (SDR) family.
GO function: oxidoreductase activity (IEA)
GO process: estrogen biosynthetic process (IEA)
GO component: cytoplasm (IEA)
Domains: 17beta-dehydrogenase; Glucose/ribitol dehydrogenase; NAD(P)-binding domain; Short-chain dehydrogenase/reductase SDR; Short-chain dehydrogenase/reductase, conserved site